PINK1
Rattus norvegicus, iPTMnet

Note: the organism is that of the substrates

Substrates (phosphorylation sites) (1):
- Ubb (ubiquitin B): S65 (UniProt); PMID 29475881
